Promise of mTOR as a therapeutic target pathway in idiopathic pulmonary fibrosis
The promise of mTOR as a therapeutic target pathway in idiopathic pulmonary fibrosis. Manuela Platé, et al. Eur Respir Rev. 2020 Sep 30;29(157):200269. PMC9488186, F1

Simplified schematic diagram of the activators and substrates of mammalian target of rapamycin complexes (mTORC)1 and mTORC2 in the context of fibrosis. a) mTORC1 activity is highly dependent on RAS homologue enriched in brain (Rheb), which is under negative regulatory control by tuberous sclerosis complex (TSC)1/2. TSC1/2 converts RhebGTP into RhebGDP. For mTORC1 to become activated through this axis, TSC1/2 must therefore be inhibited. The phosphorylation of different sites within the TSC1/2 complex in response to extracellular signal-regulated kinaes (ERK) and phosphoinositide-3-kinase (PI3K)/protein kinase B (AKT) pathways leads to activation of mTORC1; whereas activation of 5' AMP-activated protein kinase (AMPK) suppresses mTORC1. Transforming growth factor (TGF)-β1 can activate PI3K/AKT, ERK and AMPK (through TAK1), however, the inhibition of neither of those kinases is able to modulate TGFβ1-mediated mTORC1 activity. In the presence of amino acids, the Rags can release TSC1/2 from the lysosome and instead recruit mTORC1 to bring it into close contact with Rheb. Upon activation, mTORC1 phosphorylates its substrates Eukaryotic Translation Initiation Factor 4E Binding Protein 1 (4E-BP1), ribosomal protein S6 kinase beta-1 (p70S6K), sterol regulatory element-binding protein (SREBP) and Unc-51 Like Autophagy Activating Kinase 1 (ULK1) which in turn regulate extracellular matrix (ECM) deposition, senescence, lipid synthesis and autophagy. b) mTORC2 activity is highly dependent on PI3K activity. Upon activation, mTORC2 phosphorylates AKT, SGK1 and protein kinase C (PKC) to control cell growth, ion transport and cytoskeleton rearrangement.

Possible Homo sapiens genes, matched automatically to the figure's text: TSC2, RHEB, DEPTOR, ULK1, SGK1
Possible Mus musculus genes, matched automatically to the figure's text: Tsc2, Rheb, Mtor, Deptor, Ulk1, Rictor, Sgk1
